MNXR187725: reaction in the MetaNetX namespace

Reaction: caffeoyl-4'-hydroxyphenyllactate + Flavin + H2O = Reduced flavin + O2 + 4-coumaroyl-4'-hydroxyphenyllactate
Not balanced or not checked.

The same reaction in each source database:
- ModelSEED rxn47932: O2 + Reduced flavin + 4-coumaroyl-4'-hydroxyphenyllactate = H2O + H+ + Flavin + caffeoyl-4'-hydroxyphenyllactate
